KICSTOR complex protein kaptin
KEGG ortholog K23295
Symbol: KPTN

Diseases:
  Autosomal recessive intellectual developmental disorder (H00768)

Functional classification:
  KEGG Orthology (KO) > Brite Hierarchies > Protein families: genetic information processing > Membrane trafficking
  Membrane trafficking > Autophagy > Other autophagy associated proteins > KICSTOR complex

Genes in model organisms:
  Homo sapiens (human): KPTN
  Mus musculus (house mouse): Kptn
  Rattus norvegicus (rat): Kptn
  Danio rerio (zebrafish): kptn

References:
  Bearer EL and Abraham MT. 2E4 (kaptin): a novel actin-associated protein from human blood platelets found in lamellipodia and the tips of the stereocilia of the inner ear. Eur J Cell Biol 78:117-26 (1999) doi:10.1016/S0171-9335(99)80013-2
